GEM1 (SGD:S000000046)
Organism: Saccharomyces cerevisiae S288C
Type: Gene Ontology causal activity model

Annotated activities:
- GEM1 has GTPase activity [mutant phenotype: PMID 15479738]
- GEM1 has calcium ion binding [direct assay: PMID 21036903]
- GEM1 has mitochondrion-endoplasmic reticulum membrane tether activity [direct assay: PMID 21825164]
- GEM1 acts in heme transport [mutant phenotype: PMID 32265272]
- GEM1 acts in phospholipid homeostasis [genetic interaction: PMID 21825164]
- GEM1 acts in mitochondrion inheritance [genetic interaction, mutant phenotype: PMID 18245340]
- GEM1 acts in regulation of mitochondrion organization [mutant phenotype: PMID 21825164]
Other statements:
- GEM1 (located in mitochondrial outer membrane) [direct assay: PMID 15479738]
- GEM1 (located in mitochondrial outer membrane) [high throughput direct assay: PMID 16407407]
- GEM1 (located in mitochondrion) [high throughput direct assay: PMID 16823961]
- GEM1 (part of ERMES complex) [physical interaction: PMID 21825164]
- GEM1 (part of ERMES complex) [physical interaction: PMID 21945531]